Organism: Desulfuromonadales
Source: RegPrecise 3
Regulator type: RNA regulatory element
Genomes: Desulfuromonas acetoxidans DSM 684 (1 genes); Pelobacter carbinolicus str. DSM 2380 (1 genes); Pelobacter propionicus DSM 2379 (1 genes)

Regulated gene orthologs, most conserved first:
- ribB (3,4-dihydroxy-2-butanone 4-phosphate synthase): 1 of 3 genomes (Pcar_0884)

Regulog: FMN - Desulfuromonadales
Biological process: Riboflavin biosynthesis
Effector: Flavin mononucleotide
Regulator family: RF00050
